# geranylfarnesyl diphosphate synthase
EC 2.5.1.81
Class: Transferases > Transferring alkyl or aryl groups, other than methyl groups > Transferring alkyl or aryl groups, other than methyl groups (only sub-subclass identified to date)
Systematic name: geranylgeranyl-diphosphate:isopentenyl-diphosphate transtransferase (adding 1 isopentenyl unit)
Also called: FGPP synthase; (all-E) geranylfarnesyl diphosphate synthase; GFPS; Fgs

Reaction:
  geranylgeranyl diphosphate + isopentenyl diphosphate = (2E,6E,10E,14E)-geranylfarnesyl diphosphate + diphosphate

Reactions in KEGG:
  Geranylgeranyl diphosphate + Isopentenyl diphosphate <=> all-trans-Pentaprenyl diphosphate + Diphosphate (R07475)

Substrates:
  geranylgeranyl diphosphate; isopentenyl diphosphate

Products:
  (2E,6E,10E,14E)-geranylfarnesyl diphosphate; diphosphate

Pathways:
  Terpenoid backbone biosynthesis (map00900)
  Biosynthesis of secondary metabolites (map01110)

Comment:
  The enzyme from Methanosarcina mazei is involved in biosynthesis of the polyprenyl side-chain of methanophenazine, an electron carrier utilized for methanogenesis. It prefers geranylgeranyl diphosphate and farnesyl diphosphate as allylic substrate [1]. The enzyme from Aeropyrum pernix prefers farnesyl diphosphate as allylic substrate. The enzyme is involved in the biosynthesis of C25-C25 membrane lipids [2].

Orthologs:
  geranylfarnesyl diphosphate synthase (fgs, K28131)

History:
  EC 2.5.1.81 created 2010

References:
  Ogawa T et al. Geranylfarnesyl diphosphate synthase from Methanosarcina mazei: Different role, different evolution. Biochem Biophys Res Commun 393:16-20 (2010) PMID:20097171
  Tachibana A et al. Novel prenyltransferase gene encoding farnesylgeranyl diphosphate synthase from a hyperthermophilic archaeon, Aeropyrum pernix. Molecularevolution with alteration in product specificity. Eur J Biochem 267:321-8 (2000) PMID:10632701
  Tachibana A. A novel prenyltransferase, farnesylgeranyl diphosphate synthase, from the haloalkaliphilic archaeon, Natronobacterium pharaonis. FEBS Lett 341:291-4 (1994) PMID:8137956
  Lee PC et al. Alteration of product specificity of Aeropyrum pernix farnesylgeranyl diphosphate synthase (Fgs) by directed evolution. Protein Eng Des Sel 17:771-7 (2004) PMID:15548566
